Eny2: innate immunity interactions
Curated in InnateDB. Organism: Mus musculus.

- Eed interacts with Eny2 (physical association). coimmunoprecipitation, stem cell, embryo, PMID 24457600; affinity chromatography technology, PMID 24457600